Caption: Examples of functional equivalence classes within the process of tRNA synthesis and activation from the bacterial operating system. (a) In Escherichia coli, the endogenous type A RNase P RNA can be substituted by a type B RNase P RNA []. It can also be substituted by PROP1, a proteinaceous RNase P from plant mitochondria (Arabidopsis thaliana) []. (b) (i) Lysyl-tRNA synthetases (LysRS) have been found in different organisms and are categorized as either class I or class II. Substituting a class II bacterial LysRS by a class I archaeal LysRS still allows the bacteria to operate the COS []. (ii) The direct pathway of amino acylation of glutaminyl tRNA found in E. coli can potentially be substituted by an indirect pathway involving first mischarging of tRNAgln with Glu by glutamyl-tRNA synthetase (GluRS) to form glutamyl tRNAGln. Then, glutamyl tRNAGln is converted into glutaminyl tRNAgln by Glu-tRNAGln amidotransferase (Glu-AdT) []. (c) The process of maturation of 5′-leader pre-tRNA by RNase P does not exist anymore in Nanoarchaeum equitans. Instead, the tRNA genes code for tRNA precursors without 5′ leader because transcription starts now at the level of the mature 5′ end []. With respect to mature tRNAs production for translation, the Nanoarchaeum process is expected to be equivalent to the RNase P-dependent one. However, this remains to be tested in vivo. Colour code for reaction processes is the same as in c.
Paper: Downward causation by information control in micro-organisms. Luc Jaeger, et al. Interface Focus. 2012 Feb 6;2(1):26-41. PMC3262304, F5
Pathway figure: Examples of functional equivalence classes within the process of tRNA synthesis and activation from the bacterial operating system
